Relations of Homo sapiens CDKN2C in Comparative Toxicogenomics Database, through Pathway Commons
Pathway Commons computed the links between genes from records about chemicals. Many just mean that two genes share a chemical or a treatment in the cited papers.

CDKN2C has its expression controlled by ESR1 [PMID 18310284]; ESR2 [PMID 18310284]; NOG [PMID 27188386]; PTGS2.
CDKN2C has its state changed by AQP7 [PMID 11972053, 32406909]; AQP9 [PMID 11972053, 19341753, 32406909]; AS3MT [PMID 28537708, 32406909]; CTSL [PMID 23968587, 32406909]; GSTO1 [PMID 16930657, 32406909]; PNP [PMID 12928150, 19248796, 32406909]; SLCO1B1 [PMID 16479312, 32406909].
CDKN2C is affected by (-)-demecolcine [PMID 23649840]; 17beta-estradiol [PMID 16474171, 17622325, 23019147, 31614463, 32622090]; 2,2',4,4'-Tetrabromodiphenyl ether [PMID 26988655]; 5-fluorouracil [PMID 16557594]; Arsenic Trioxide [PMID 17530438, 20862710, 26705709]; Bisphenol B [PMID 34186270]; Copper [PMID 20971185, 30911355]; Enterolactone [PMID 19167446]; GW 4064 [PMID 31437187]; Lactic Acid [PMID 30851411]; Manganese [PMID 17175027]; N-Nitrosopyrrolidine [PMID 32234424]; U0126 [PMID 15930308]; Vincristine [PMID 23649840]; Zinc deficiency [PMID 16979875]; aldehyde [PMID 25014914]; all-trans-retinoic acid [PMID 16140955, 23724009]; apigenin [PMID 18331776]; arsenite(3-) [PMID 32406909]; benzo[a]pyrene [PMID 21569818, 21632981, 26238291, 27901495]; benzo[a]pyrene diol epoxide I [PMID 20382639]; bicalutamide [PMID 15638997]; bis(2-chloroethyl) sulfide [PMID 33491125]; bisphenol A [PMID 16474171, 21932408, 25181051, 29275510, 30903817]; butanal [PMID 26079696].
CDKN2C is affected by cadmium atom [PMID 21120746]; calcitriol [PMID 21592394]; cannabidiol [PMID 33244087, 36519830]; chelator [PMID 30911355]; chlorpromazine [PMID 15924885]; chrysin [PMID 18331776]; cisplatin [PMID 27594783]; cobalt dichloride [PMID 19376846, 24386269]; copper(II) oxide [PMID 22077320]; copper(II) sulfate [PMID 19549813]; coumestrol [PMID 18310284, 19167446]; cyclosporin A [PMID 19770486, 20106945, 21632981, 25562108]; cylindrospermopsin [PMID 23726867, 30905859]; dexamethasone [PMID 25047013]; diallyl trisulfide [PMID 34995734]; divanadium pentaoxide [PMID 17459161]; dorsomorphin [PMID 27188386]; genistein [PMID 16474171]; geraniol [PMID 27683099]; isoflavones [PMID 17374662]; kaempferol [PMID 18331776]; lamivudine [PMID 15784690]; leflunomide [PMID 24136188, 28988120]; linalool [PMID 26703569]; luteolin [PMID 18331776].
CDKN2C is affected by manganese(II) chloride [PMID 17175027]; methyl methanesulfonate [PMID 23649840]; myricetin [PMID 18331776]; nickel atom [PMID 25583101]; nimesulide [PMID 11961048]; paracetamol [PMID 29067470]; parathion [PMID 17622325]; pentanal [PMID 26079696]; perfluorohexanesulfonic acid [PMID 25812627]; perfluorononanoic acid [PMID 25812627, 32588087]; perfluorooctane-1-sulfonic acid [PMID 25812627]; phorbol 13-acetate 12-myristate [PMID 16979875]; polychlorobiphenyl [PMID 16474171]; potassium chromate [PMID 22714537]; progesterone [PMID 18070364]; propanal [PMID 26079696]; quercetin [PMID 18331776, 21632981]; silver(1+) nitrate [PMID 22831968]; sodium arsenite [PMID 28595984, 34032870]; sunitinib [PMID 31533062]; tert-butyl hydroperoxide [PMID 15336504]; testosterone [PMID 21592394]; titanium dioxide [PMID 23825117]; troglitazone [PMID 11343236, 12732648, 19140230]; valproic acid [PMID 23179753, 24383497, 25979313, 26272509, 27188386, 28001369 and 1 more].
CDKN2C is affected by zidovudine [PMID 15784690].
CDKN2C is in a complex with G3BP1.